A / G specific adenine glycosylase (mutM, PA5147); also called micA

Organism: Pseudomonas aeruginosa PAO1
Location: Cytoplasmic
General function: base-excision repair, DNA repair, DNA repair
Specific function: hydrolase activity, hydrolase activity, catalytic activity, DNA binding, DNA N-glycosylase activity

Gene Ontology
Function: hydrolase activity; hydrolase activity; catalytic activity; DNA binding; DNA N-glycosylase activity
Process: base-excision repair; DNA repair; DNA repair